# Liposarcoma, well differentiated
Organism: Homo sapiens
Source: DisGeNet, disease

Members (3):
CDK4, HMGA2, MDM2